Organism: Desulfovibrio piger ATCC 29098
Source: RegPrecise 3
Regulator type: Transcription factor
Size: 4 genes in 2 operons
Method: comparative genomics reconstruction; positions are relative to the first gene's start codon

Regulated operons:
- DESPIG_01491. Sites: CGAATGTCGACATTTT at -282 (score 6.1); CGAATGTCGACATACT at -204 (score 5.7). Genes: DESPIG_01491: transcriptional regulator, GntR family.
- DESPIG_01488-DESPIG_01487-DESPIG_01486. Sites: AGTATGTCGACATTCG at -127 (score 5.7); AAAATGTCGACATTCG at -49 (score 6.1). Genes: DESPIG_01488: endoribonuclease, L-PSP family; DESPIG_01487: 1-aminocyclopropane-1-carboxylate deaminase; DESPIG_01486: Na+/H+ antiporter family protein.

Regulon: DVU2644 regulon
Biological process: Amino acid metabolism
Regulator family: GntR/Others
Regulator locus tag: DESPIG_01491
Regulog: DVU2644 - Desulfovibrionales
